Caption: Schematic representation of the metabolic changes occurring in therapy-resistant MM and CLL cells. The metabolism of therapy-sensitive myeloma cells primarily relies on aerobic glycolysis, with a partial dependence on oxidative phosphorylation. When myeloma cells develop resistance to therapy, they undergo metabolic reprogramming, resulting in increased mitochondrial mass and enhanced OXPHOS. This metabolic pathway comprises two components: the electron transport chain (ETC) and chemiosmosis. Within the ETC, electrons move through protein complexes, and the released energy is harnessed in chemiosmosis to produce ATP. The ETC contains four complexes, I through IV, which use electrons from NADH and FADH₂ to drive proton translocation, creating a proton gradient. This gradient is utilized by ATP synthase (Complex V) to catalyze ADP conversion to ATP. OXPHOS metabolism is mainly supported by heightened glycolysis, which generates pyruvate, and increased glutamine uptake, which fuels the Krebs cycle to produce alpha-ketoglutarate. Additionally, fatty acids undergo beta-oxidation to produce acetyl-CoA. Enhanced OXPHOS increases ATP production and Krebs cycle activity, supporting generation of intermediate metabolites essential for epigenetic reprogramming and lipid/cholesterol synthesis. High glucose uptake, metabolized through glycolysis is channeled into the pentose phosphate pathway, which supplies crucial intermediates necessary for the synthesis of nucleotides and glutathione (GSH). GSH is essential for maintaining REDOX balance and acts as an antioxidant to neutralize reactive oxygen species (ROS). These metabolic changes, which include increased synthesis of ATP, Krebs cycle intermediate metabolites, nucleotides and GSH, along with the activation of autophagy, strengthen and potentiate the pathways and mechanisms targeted by anticancer therapies, ultimately undermining their efficacy. ATP is crucial for the function of ATP-binding cassette (ABC) transporters, which expel chemotherapeutic agents from the cell, thereby reducing their intracellular concentration. The Krebs cycle facilitates the synthesis of glutamine via α-ketoglutarate (aKG) and the production of fatty acids and cholesterol via citrate, which can activate pro-tumor signaling pathways such as mTOR. Additionally, autophagy activation prevents immunoglobulin accumulation, which are naturally elevated in MM and CLL and increased by proteasome inhibitors. This reduction prevents apoptosis by mitigating the unfolded protein response (UPR) pathway. In the tumor microenvironment, drug-resistant tumor cells, under certain constrained conditions, maintain their mitochondrial metabolism by acquiring mitochondria from stromal and immune cells through nanotubes that establish intercellular connections (Created in https://BioRender.com)
Paper: Darunavir analog precursors target mitochondrial metabolism in multiple myeloma and CLL. Marisabel Mecca, et al. Cancer Cell Int. 2026;26(NA). PMC12838486, F1
Pathway figure: Metabolic changes occurring in therapy-resistant MM and CLL cells
